L-tryptophan biosynthesis in Streptococcus pneumoniae (strain ATCC BAA-255 / R6)

Class: Amino-acid biosynthesis

Sub-pathway: L-tryptophan from chorismate
Step 2 of 5: Anthranilate phosphoribosyltransferase, gene trpD (spr1635), UniProt P67000, EC 2.4.2.18
  N-(5-phospho-beta-D-ribosyl)anthranilate + diphosphate = 5-phospho-alpha-D-ribose 1-diphosphate + anthranilate [RHEA:11768]
  Cofactors: Mg(2+)
  Function: Catalyzes the transfer of the phosphoribosyl group of 5-phosphorylribose-1-pyrophosphate (PRPP) to anthranilate to yield N-(5'-phosphoribosyl)-anthranilate (PRA).
  Evidence for the pathway: by sequence model
Step 3 of 5: N-(5'-phosphoribosyl)anthranilate isomerase, gene trpF (spr1633), UniProt Q8DNM7, EC 5.3.1.24
  N-(5-phospho-beta-D-ribosyl)anthranilate = 1-(2-carboxyphenylamino)-1-deoxy-D-ribulose 5-phosphate [RHEA:21540]
  Evidence for the pathway: by sequence model
Step 4 of 5: Indole-3-glycerol phosphate synthase, gene trpC (spr1634), UniProt Q8DNM6, EC 4.1.1.48
  1-(2-carboxyphenylamino)-1-deoxy-D-ribulose 5-phosphate + H(+) = (1S,2R)-1-C-(indol-3-yl)glycerol 3-phosphate + CO2 + H2O [RHEA:23476]
  Evidence for the pathway: by sequence model
Step 5 of 5: Tryptophan synthase alpha chain, gene trpA (spr1631), UniProt Q8DNM9, EC 4.2.1.20
  (1S,2R)-1-C-(indol-3-yl)glycerol 3-phosphate + L-serine = D-glyceraldehyde 3-phosphate + L-tryptophan + H2O [RHEA:10532]
  Evidence for the pathway: by sequence model
Step 5 of 5: Tryptophan synthase beta chain, gene trpB (spr1632), UniProt Q8DNM8, EC 4.2.1.20
  (1S,2R)-1-C-(indol-3-yl)glycerol 3-phosphate + L-serine = D-glyceraldehyde 3-phosphate + L-tryptophan + H2O [RHEA:10532]
  Cofactors: pyridoxal 5'-phosphate
  Function: The beta subunit is responsible for the synthesis of L-tryptophan from indole and L-serine.
  Evidence for the pathway: by sequence model
